Organism: Homo sapiens
Assembly: Heterodimer

Components:
1. PPP2CA (Serine/threonine-protein phosphatase 2A catalytic subunit alpha isoform, UniProt P67775), 1 copy
2. IGBP1 (Immunoglobulin-binding protein 1, UniProt P78318), 1 copy

PDB structures: 4IYP
Evidence: physical interaction evidence used in manual assertion (ECO:0000353); intact:EBI-8673247
References: PMID 34998390, PMID 23591866, PMID 21454489

Complex: PP2A holoenzyme assembly regulatory complex, IGBP1-PPP2CA variant
Complex Portal accession: CPX-26718
Also called: IBP1-PPP2CA complex

Complex regulates phosphatase homeostasis by binding and sequestering free PPP2CA, protecting it from ubiquitin-mediated degradation and premature phosphatase activity. This preserves a regulated pool of PPP2CA catalytic subunits that can later be mobilized for assembly into functional PP2A holoenzymes, contributing to controlled PP2A biogenesis, signal-dependent activation, and phosphatase homeostasis.

Properties: IGBP1 preferentially binds a partially folded inactive conformation of PPP2CA, stabilizing it in a latent form, preventing catalytic activity. IGBP1 binding PPP2CA also sterically shields a lys-41 ubiquitination site thereby reducing ubiquitination and protecting PPPC2A from proteasomal degradation.

Gene Ontology: cytoplasm (GO:0005737); cellular homeostasis (GO:0019725); regulation of phosphatase activity (GO:0010921)